Pathway figure: Loss of Sphingosine Kinase 1/S1P Signaling Impairs Cell Growth and Survival of Neurons and Progenitor Cells in the Developing Sensory Ganglia
Paper: Loss of Sphingosine Kinase 1/S1P Signaling Impairs Cell Growth and Survival of Neurons and Progenitor Cells in the Developing Sensory Ganglia. Hui Meng, et al. PLoS One. 2011;6(11):e27150. PMC3212543, F11
Possible Mus musculus genes, matched automatically to the figure's text: Sgp1, Sphk2, Sphk1

Caption: (A) A highly simplified schematic of S1P metabolic pathway. Sphingosine (Sph) is catalyzed by Sphingosine kinase 1 or 2 (Sphks) to form S1P. S1P can be degraded reversibly by Sphingosine phosphatase 1 or 2 (Sgpps) back to sphingosine or irreversibly by Sphingosine-1-phosphate lyase (Sgpl) into ethanolamine phosphate and hexadecenal. Sphingosine can be converted to ceramide (Cer) by Ceramide synthase, the reverse reaction is catalyzed by Ceramidase. Cumulative evidence from the literature suggests that S1P favors cell proliferation and promote survival while ceramide and sphingosine tend to drive cells into apoptosis and cell cycle arrest. (B) In wild type embryo where there is equilibrium of sphingosine/ceramide and S1P, cell death and survival are kept in balance. In the Sphk1−/−;Sphk2−/− double mutant, not only is there an overall decrease in sphingolipids including sphingosine and ceramide, S1P is completely absent. This results in a distortion of the sphingosine/ceramide to S1P ratio in the cells, which can tip the scale towards cell death and decrease in cell proliferation.
